ABC-type ferric enterobactin transporter
EC 7.2.2.17
Class: Translocases > Catalysing the translocation of inorganic cations > Linked to the hydrolysis of a nucleoside triphosphate
Systematic name: ATP phosphohydrolase (ABC-type, iron(III) enterobactin-importing)
Also called: ferric enterobactin transporting ATPase; ferric enterobactin ABC transporter; fepBCDG (gene names)

## Reaction
- ATP + H2O + Fe3+-enterobactin complex-[enterobactin-binding protein][side 1] = ADP + phosphate + Fe3+-enterobactin complex[side 2] + [enterobactin-binding protein][side 1]

## Substrates
- ATP; H2O; Fe3+-enterobactin complex-[enterobactin-binding protein][side 1]

## Products
- ADP; phosphate; Fe3+-enterobactin complex[side 2]; [enterobactin-binding protein][side 1]

## Comment
- An ATP-binding cassette (ABC) type transporter, characterized by the presence of two similar ATP-binding domains/proteins and two integral membrane domains/proteins. A bacterial enzyme that interacts with an extracytoplasmic substrate binding protein and mediates the high affinity uptake of Fe3+-enterobactin complexes.

## Orthologs
- iron-siderophore transport system ATP-binding protein (fepC, fagC, K23188): E. coli fepC

## History
- EC 7.2.2.17 created 2000 as EC 3.6.3.34, part transferred 2018 to EC 7.2.2.17

## References
- Chenault SS and Earhart CF. Organization of genes encoding membrane proteins of the Escherichia coli ferrienterobactin permease. Mol Microbiol 5:1405-13 (1991) PMID:1787794
- Shea CM and McIntosh MA. Nucleotide sequence and genetic organization of the ferric enterobactin transport system: homology to other periplasmic binding protein-dependent systems in Escherichia coli. Mol Microbiol 5:1415-28 (1991) PMID:1838574
